MNXR135175: Long-chain-aldehyde:NADP+ oxidoreductase (acyl-CoA-forming)

Reaction: Long-chain acyl-CoA + NADPH = NADP(+) + Long-chain aldehyde + CoA
Not balanced or not checked.
Compounds:
- Long-chain acyl-CoA (MNXM1106157; seedM:cpd12196)
- NADPH (MNXM738702; chebi:57783), C21H26N7O17P3, charge -4, SMILES NC(=O)C1=CN([C@@H]2O[C@H](COP(=O)([O-])OP(=O)([O-])OC[C@H]3O[C@@H](N4C=NC5=C4N=CN=C5N)[C@H](OP(=O)([O-])[O-])[C@@H]3O)[C@@H](O)[C@H]2O)C=CC1
- NADP(+) (MNXM5; chebi:58349), C21H25N7O17P3, charge -3, SMILES NC(=O)C1=CC=C[N+]([C@@H]2O[C@H](COP(=O)([O-])OP(=O)([O-])OC[C@H]3O[C@@H](N4C=NC5=C4N=CN=C5N)[C@H](OP(=O)([O-])[O-])[C@@H]3O)[C@@H](O)[C@H]2O)=C1
- Long-chain aldehyde (MNXM726975; seedM:cpd11709), C3H5O*, charge 0, SMILES [*]CCC=O
- CoA (MNXM727276; chebi:57287), C21H32N7O16P3S, charge -4, SMILES CC(C)(COP(=O)([O-])OP(=O)([O-])OC[C@H]1O[C@@H](N2C=NC3=C2N=CN=C3N)[C@H](O)[C@@H]1OP(=O)([O-])[O-])[C@@H](O)C(=O)NCCC(=O)NCCS
EC numbers: 1.2.1.50 (long-chain-fatty-acyl-CoA reductase)

The same reaction in each source database:
- ModelSEED rxn06192 (Long-chain-aldehyde:NADP+ oxidoreductase (acyl-CoA-forming); R02620): NADP + CoA + Long-chain aldehyde = NADPH + Long-chain acyl-CoA
